Live-attenuated oral polio vaccine as a potential source of protection against COVID-19 – Review of literature
Live-attenuated oral polio vaccine as a potential source of protection against COVID-19 – Review of literature. Vishal Rao US, et al. Indian J Med Sci. 2021 May 29;73(1):41-47. PMC8219020, F1

Mechanisms by which OPV confers immunity against SARS-CoV-2 and mitigates its severity (1) OPV inhibits PVR/CD155 receptor and its downstream binding with TIGIT, thereby removing its immuno-inhibitory effect on NK cells and T cells, so they are in active state to combat invading pathogen. (2) OPV stimulates trained innate immunity by activating PRR through PAMP. PRR initiates metabolic reprogramming and epigenetic modifications which increase the chromatin accessibility for rapid binding of transcription factor at promoter and enhancer region of pro-inflammatory gene, thus resulting in enhanced gene expression and heightened response on re-exposure to invading pathogen by increase release of cytokines and interferon through activation of NF-kB pathway. (3) Increase cytokine release in the adjacent microenvironment mediates TCR-independent activation of T-cell as a bystander effect, despite the weak binding of PV antigen to TCR. (4) OPV inhibits PVR and its binding to CD226 which is a costimulatory molecule, thereby preventing excessive cytokine release and subsequent cytokine storm, thus mitigating the severity of COVID-19. OPV: Oral poliovirus, APC: Antigen-presenting cell, TCR: T-cell receptor, NK cell: Natural killer cell, NK-T cell: Natural killer T-cell, NF-kB: Nuclear factor kappa beta, PV: Poliovirus, PVR: Poliovirus receptor, TCR: T-cell receptor, PAMP: Pathogen-associated molecular pattern, PRR: Pattern recognition receptor.

Possible Homo sapiens genes, matched automatically to the figure's text: TIGIT, CD226, PVR, APC
